Pathway figure: Relationship between target and pathway network
Paper: Research on the Mechanism of Qushi Huayu Decoction in the Intervention of Nonalcoholic Fatty Liver Disease Based on Network Pharmacology and Molecular Docking Technology. Shan-shan Gao, et al. Biomed Res Int. 2020;2020:1704960. PMC7658690, F7
Candidate Homo sapiens genes, from OCR of the figure and alias matching: IKBKG, AKT1, TLR2, RELA, PTGS2, TNF, FOS, MMP9, JUN, EGFR, GSK3B, MMP1

Caption: Relationship between target and pathway network. The red square indicates the pathway, and the green circle indicates the target.
